Caption: A brief diagram of Hh signaling under pathological stimuli. Histone deacetylase 6 (HDAC6) is a tubulin deacetylase that regulates the length of the primary cilia. Under normal conditions, the expression of HDAC6 maintains the length of the primary cilia. When the Hh ligand is not activated, Ptc inhibits SMO activity, puts it in a closed state, increases PKA activity, promotes phosphorylation of the SuFu and Gli complex, processes into a truncated repressor form of Gli repressor (GliR), and suppresses Hh target genes in the nucleus (a). Upon pathological stimulation, HDAC6 expression is abnormally increased, promoting primary ciliary elongation and activating the Hh signaling pathway. When the Hh ligand binds to the Ptc receptor to release inhibition of SMO, Smo inhibits Gli processing, causing the full-length Gli activator (GliA) to enter the nucleus to activate relevant target genes such as ADAMTS5 and RUNX2, which causes changes in OA.
Paper: Primary Cilia: A Cellular Regulator of Articular Cartilage Degeneration. Haiqi Zhou, et al. Stem Cells Int. 2022;2022:2560441. PMC9525753, F2
Pathway figure: Primary Cilia: A Cellular Regulator of Articular Cartilage Degeneration
